5-methoxycarbonylmethyl-2-thiouridine-tRNA biosynthesis in Capra hircus (Goat)

Class: tRNA modification

Member: Ubiquitin-related modifier 1, gene URM1, UniProt A9YUB5
  Location: Cytoplasm, cytosol. Nucleus
  Function: Acts as a sulfur carrier required for 2-thiolation of mcm(5)S(2)U at tRNA wobble positions of cytosolic tRNA(Lys), tRNA(Glu) and tRNA(Gln). Serves as sulfur donor in tRNA 2-thiolation reaction by being thiocarboxylated (-COSH) at its C-terminus by MOCS3. The sulfur is then transferred to tRNA to form 2-thiolation of mcm(5)S(2)U. Also acts as a ubiquitin-like protein (UBL) that is covalently conjugated via an isopeptide bond to lysine residues of target proteins such as MOCS3, ATPBD3, CTU2, USP15 and CAS. The thiocarboxylated form serves as substrate for conjugation and oxidative stress specifically induces the formation of UBL-protein conjugates.
  Evidence for the pathway: by sequence model
